A pathway in Rattus norvegicus.

Interactions (the order is not curated; it follows the arrows of the diagram):
1. (Acetylcholine, Muscarine) binds Muscarinic Acetylcholine Receptors
2. (Epinephrine, Norepinephrine) binds (Adra2c, Adra1a, Adrb3, Adra1b, ADRA2A, Adrb1, Adra2b, Adra1d, Adrb2)
3. Histamine binds (Hrh1, Hrh2)
4. Dopamine binds (Drd3, Drd5, Drd4, Drd2, Drd1a)
5. Serotonin binds (Htr4, HTR5B, Htr6, Htr1d, HTR1E, Htr7, Htr2a, Htr1f, Htr5a, Htr2c, Htr2b, Htr1a, Htr1b)
6. Drd1a leads to Gs Pathway
7. Htr1a leads to Gi/Go Pathway
8. Adra1a leads to Gq/G11 Pathway
9. Hrh1 leads to Gq/G11 Pathway
10. Chrm1 leads to Gq/G11 Pathway
11. Drd2 leads to Gi/Go Pathway
12. Htr1b leads to Gi/Go Pathway
13. Adra1b leads to Gq/G11 Pathway
14. Hrh2 leads to Gs Pathway
15. Chrm2 leads to Gi/Go Pathway
16. Drd3 leads to Gi/Go Pathway
17. Htr1d leads to Gi/Go Pathway
18. Adra1d leads to Gq/G11 Pathway
19. Chrm3 leads to Gq/G11 Pathway
20. Drd4 leads to Gi/Go Pathway
21. HTR1E leads to Gi/Go Pathway
22. ADRA2A leads to Gi/Go Pathway
23. ADRA2A leads to Gq/G11 Pathway
24. Chrm4 leads to Gi/Go Pathway
25. Drd5 leads to Gi/Go Pathway
26. Htr1f leads to Gi/Go Pathway
27. Adra2b leads to Gi/Go Pathway
28. Chrm5 leads to Gq/G11 Pathway
29. Htr2a leads to Gq/G11 Pathway
30. Adra2c leads to Gi/Go Pathway
31. Htr2b leads to Gq/G11 Pathway
32. Adrb1 leads to Gs Pathway
33. Htr2c leads to Gq/G11 Pathway
34. Adrb2 leads to Gs Pathway
35. Adrb3 leads to Gs Pathway
36. Htr5a leads to Gs Pathway
37. Htr7 leads to Gs Pathway

Genes and proteins (33): Hrh1, Adra2c, Htr4, Drd3, Hrh2, Chrm3, Adra1a, Drd5, Htr5b, Drd4, Adrb3, Adra1b, Chrm2, Htr6, Htr1d, Chrm1, Htr7, Chrm4, Drd2, Chrm5, Adra2a, Htr2a, Htr1f, Drd1, Htr5a, Adrb1, Adra2b, Htr2c, Htr2b, Htr1a, Adra1d, Htr1b, Adrb2

Metabolites: Serotonin (CHEBI:28790), Epinephrine (HMDB0000068), Norepinephrine (HMDB0000216), Acetylcholine (HMDB0000895), Muscarine (PubChem-compound 9308), Histamine (CHEBI:18295), Dopamine (CHEBI:18243)

Pathway name: Monoamine GPCRs
Organism: Rattus norvegicus. WikiPathways WP276.
This pathway was inferred from Homo sapiens pathway WP58(r20799)] with a 83% conversion rate.
Classified as: G protein mediated signaling pathway

G protein–coupled receptors (GPCRs) which are also known as seven-(pass)-transmembrane domain receptors, 7TM receptors, heptahelical receptors, serpentine receptor, and G protein–linked receptors (GPLR), constitute a large protein family of receptors that detect molecules outside the cell and activate internal signal transduction pathways and, ultimately, cellular responses. Coupling with G proteins, they are called seven-transmembrane receptors because they pass through the cell membrane seven times. Source: Wikipedia


Monoamine GPCRs are Rhodopsin-like GPCRs that bind to monoamine neurotransmitters. Monoamine neurotransmitters

Diagram labels: Histamine Receptors; Dopamine Receptors; Serotonin Receptors; Adrenergic Receptors